Drug: Eravacycline (USAN/INN)
KEGG drug D10369

Properties
- Formula: C27H31FN4O8
- Exact mass: 558.2126
- Mol weight: 558.55

Efficacy
- Antibiotic, Protein biosynthesis inhibitor

Targets
- 30S ribosomal subunit

Class
- Antibacterial
- DG01197  Tetracycline antibiotic

Classification
- Anatomical Therapeutic Chemical (ATC) classification > J ANTIINFECTIVES FOR SYSTEMIC USE > J01 ANTIBACTERIALS FOR SYSTEMIC USE > J01A TETRACYCLINES > J01AA Tetracyclines > J01AA13 Eravacycline
- Drug groups > Antibacterial > DG01197  Tetracycline antibiotic > DG01199  Eravacycline
- Antimicrobials > Antibacterials > Protein biosynthesis inhibitor > Tetracycline
- New drug approvals in Europe [br08329.html] > European public assessment reports (EPAR) authorised medicine
- New drug approvals in the USA, Europe and Japan [br08328.html] > Approval dates by FDA, EMA and PMDA

Comment
- ATC code: J01AA13
- Chemical structure group: DG01199
- Product (DG01199): D10421<US>

Cross-references
- CAS: 1207283-85-9
- PubChem: 172232462
